MNXR204845: reaction in the MetaNetX namespace

Reaction: GDP (MNXM1103285) + (Gal)4 (Glc)1 (GlcNac)3 (LFuc)1 (Cer)1 (MNXM1563971) = GDP-L-fucose (MNXM1364175) + alpha-D-galactose 1-phosphate (MNXM1364213)
Not balanced or not checked.
Compounds:
- GDP (MNXM1103285; chebi:58189), C10H12N5O11P2, charge -3, SMILES NC1=NC2=C(N=CN2[C@@H]2O[C@H](COP(=O)([O-])OP(=O)([O-])[O-])[C@@H](O)[C@H]2O)C(=O)N1
- (Gal)4 (Glc)1 (GlcNac)3 (LFuc)1 (Cer)1 (MNXM1563971; vmhM:fucgalacglc13galacglcgal14acglcgalgluside_hs), C79H135N4O47*, charge 0, SMILES [*]C(=O)N[C@@H](CO[C@@H]1O[C@H](CO)[C@@H](O[C@@H]2O[C@H](CO)[C@H](O)[C@H](O[C@@H]3O[C@H](CO)[C@@H](O[C@@H]4O[C@H](CO[C@@H]5O[C@H](CO)[C@@H](O[C@@H]6O[C@H](CO)[C@H](O)[C@H](O)[C@H]6O[C@@H]6O[C@@H](C)[C@@H](O)[C@@H](O)[C@@H]6O)[C@H](O)[C@H]5NC(C)=O)[C@H](O)[C@H](O[C@@H]5O[C@H](CO)[C@@H](O[C@@H]6O[C@H](CO)[C@H](O)[C@H](O)[C@H]6O)[C@H](O)[C@H]5NC(C)=O)[C@H]4O)[C@H](O)[C@H]3NC(C)=O)[C@H]2O)[C@H](O)[C@H]1O)[C@H](O)/C=C/CCCCCCCCCCCCC
- GDP-L-fucose (MNXM1364175; chebi:17009), C16H25N5O15P2, charge 0, SMILES C[C@@H]1OC(OP(=O)(O)OP(=O)(O)OC[C@H]2O[C@@H](N3C=NC4=C3N=C(N)NC4=O)[C@H](O)[C@@H]2O)[C@@H](O)[C@H](O)[C@@H]1O
- alpha-D-galactose 1-phosphate (MNXM1364213; chebi:58336), C6H11O9P, charge -2, SMILES O=P([O-])([O-])O[C@H]1O[C@H](CO)[C@H](O)[C@H](O)[C@H]1O

The same reaction in each source database:
- VMH FUT99g: nLc8Cer + GDP-L-fucose(2-) => h + GDP + (Gal)4 (Glc)1 (GlcNac)3 (LFuc)1 (Cer)1
- VMH HMR_0893: GDP-L-fucose(2-) + nLc8Cer => GDP + (Gal)4 (Glc)1 (GlcNac)3 (LFuc)1 (Cer)1
